Organism: Corynebacterium glutamicum ATCC 13032
Source: Abasy Atlas

Repressed targets (3):
- cg0568: weak evidence
- cg0567, succinate-semialdehyde dehydrogenase (NADP+): weak evidence
- cg0566, 4-aminobutyrate aminotransferase: weak evidence

Regulon: gabR regulon
Regulator gene: cg0565
